BMP2 (Homo sapiens): relations recorded in Comparative Toxicogenomics Database
Gene-to-gene relations here were derived automatically, often by joining two papers through a shared chemical. They need not mean that one gene acts on the other.

BMP2 catalyses a step that precedes the step catalysed by ABCC3 [PMID 23313114, 35066093]; AGT [PMID 20639315, 23313114, 28235592]; AKR1C2 [PMID 11158055, 20639315, 23313114]; AKR1C3 [PMID 19010312, 20036328, 20639315, 23313114, 25463305]; AKR1C4 [PMID 11158055, 20639315, 23313114]; AKR1D1 [PMID 18624455, 20639315, 23313114]; CGA [PMID 18401014, 19228890, 19603415, 20610540, 20639315, 23313114 and 4 more]; CXCL8 [PMID 15780010, 20639315, 23313114]; FLG [PMID 23313114, 30245359]; FSHB [PMID 15781295, 15967414, 16837613, 17954979, 18401014, 18635743 and 9 more]; INHBA [PMID 20639315, 20660033, 23313114]; LHB [PMID 15525572, 15967414, 16303614, 16522735, 17379658, 17760987 and 9 more]; PAEP [PMID 17649829, 23313114]; SRD5A1 [PMID 20639315, 23183084, 23313114, 25463305]; TGFB1 [PMID 18635743, 20639315, 23313114].
BMP2 changes the state of ABCG5 [PMID 17055487, 20639315, 23313114]; ABCG8 [PMID 17055487, 20639315, 23313114]; ACYP1 [PMID 23313114, 27156127]; ADORA1 [PMID 19698761, 23313114]; AGR2 [PMID 20531310, 23313114]; AGT [PMID 19698761, 23313114]; AHR [PMID 10478797, 15026081, 16489025, 16675542, 20436506, 20631324 and 5 more]; AICDA [PMID 19139166, 23313114]; AKT1 [PMID 19435893, 23313114]; APP [PMID 12182891, 23313114]; AR [PMID 12676605, 14565775, 14751673, 15597887, 15994348, 17021048 and 10 more]; ARF6 [PMID 23313114, 27156127]; ARNT [PMID 16675542, 22071320, 22235307, 23313114, 24299737]; ATP4A [PMID 23313114, 27156127]; BECN1 [PMID 21034808, 23313114]; BID [PMID 12574206, 16413991, 19095654, 20639315, 22615136, 23313114 and 2 more]; BLOC1S1 [PMID 23313114, 29389661, 32088792]; BRCA1 [PMID 16417649, 16489025, 20631324, 23313114]; BRD8 [PMID 23313114, 29389661, 32088792]; BTRC [PMID 23313114, 26990689]; C2CD3 [PMID 23313114, 27156127]; CACNA1E [PMID 23197648, 23313114]; CACNB3 [PMID 23197648, 23313114]; CAD [PMID 16675542, 23313114]; CAPN1 [PMID 23313114, 24440569].
BMP2 changes the state of CARM1 [PMID 20360387, 23313114]; CASP3 [PMID 15615701, 19095654, 19347870, 20639315, 21732360, 23313114 and 4 more]; CASP9 [PMID 23313114, 33484789]; CATSPERE [PMID 23313114, 27156127]; CBX3 [PMID 23313114, 27156127]; CCDC158 [PMID 23313114, 27156127]; CCDC47 [PMID 23313114, 27156127]; CCL2 [PMID 10614622, 23313114]; CCN5 [PMID 23313114, 29389661]; CCND1 [PMID 9705214, 19838210, 23313114]; CCNE1 [PMID 23313114, 23624423]; CCNG2 [PMID 22596188, 23313114]; CD58 [PMID 23313114, 27156127]; CDC14A [PMID 23313114, 27156127]; CDK2 [PMID 9705214, 18850315, 20639315, 23313114]; CDK4 [PMID 9705214, 23313114]; CDKN1A [PMID 9705214, 18850315, 20639315, 20696891, 23313114, 23684557]; CDKN1B [PMID 18850315, 20639315, 23313114]; CEBPB [PMID 17395694, 23313114]; CHD9 [PMID 23313114, 29389661]; CHRNA3 [PMID 11711029, 23313114]; CHRNA4 [PMID 11517245, 20639315, 23313114]; CHRNB2 [PMID 11517245, 20639315, 23313114]; CHRNB4 [PMID 11711029, 23313114]; CNOT1 [PMID 23313114, 29389661].
BMP2 changes the state of COG3 [PMID 23313114, 27156127]; COMT [PMID 23313114, 30684530]; CREBBP [PMID 16417649, 17872375, 19620290, 19698761, 23313114, 24771768 and 5 more]; CRH [PMID 20639315, 20702571, 23313114]; CRHR1 [PMID 20639315, 20702571, 23313114]; CTNNB1 [PMID 23313114, 26990689, 27156127]; CTSD [PMID 2278856, 7498097, 7909315, 8384872, 8385571, 17157789 and 3 more]; CXCL12 [PMID 20549624, 23313114]; CXCL8 [PMID 16517565, 19401270, 23313114]; CYC1 [PMID 23313114, 27156127]; CYP17A1 [PMID 14522586, 20639315, 23313114]; CYP1A1 [PMID 15026081, 15837795, 15964790, 16675542, 22235307, 23313114 and 1 more]; CYP1B1 [PMID 19563207, 22071320, 23313114, 24299737]; CYP2A6 [PMID 17646279, 23313114]; CYP2C9 [PMID 20639315, 21768169, 23313114]; CYP3A4 [PMID 9047321, 23313114]; DEK [PMID 23071688, 23313114]; DHRS9 [PMID 20404318, 23313114]; DHX30 [PMID 23313114, 29389661]; DNAJA3 [PMID 23313114, 27156127]; DNAJB11 [PMID 23313114, 27156127]; DNMT1 [PMID 20631324, 23313114, 32986415]; DNMT3B [PMID 23313114, 30684530]; DYSF [PMID 23313114, 27156127]; E2F1 [PMID 23313114, 28880708].
BMP2 changes the state of EDN1 [PMID 20639315, 21795739, 23313114]; EFHD2 [PMID 23313114, 27156127]; EFR3A [PMID 23313114, 27156127]; EGFR [PMID 23313114, 31468104]; EIF2S1 [PMID 23313114, 27156127]; ENAH [PMID 23313114, 27156127]; EP300 [PMID 16489025, 23313114, 23665804, 24771768, 25088689, 25725483 and 4 more]; ESR1 [PMID 8858116, 9048584, 9168004, 9391166, 9439733, 9460653 and 201 more]; ESR2 [PMID 8650195, 9492041, 10619402, 10964929, 11014220, 11258963 and 61 more]; ESRRG [PMID 22935422, 23313114]; EZH2 [PMID 23313114, 25088689]; FAS [PMID 19139166, 23313114]; FHL2 [PMID 15666801, 23313114]; FLNC [PMID 23313114, 27156127]; FLT1 [PMID 19828145, 23313114]; FOS [PMID 17157789, 23313114]; FOXM1 [PMID 20208560, 23313114]; FOXO1 [PMID 20639315, 21768169, 23313114]; G6PC1 [PMID 20639315, 21768169, 23313114]; GH1 [PMID 15772906, 20639315, 23313114]; GIPC1 [PMID 23313114, 27156127]; GLUD1 [PMID 23313114, 27156127]; GNA12 [PMID 23313114, 27156127]; GNAQ [PMID 23313114, 23665804, 27156127, 29389661, 32088792]; GNB3 [PMID 23313114, 27156127].
BMP2 changes the state of GNRH1 [PMID 10566683, 20639315, 23313114]; GPC4 [PMID 23313114, 27156127]; GPER1 [PMID 17088055, 21300668, 23313114, 25616260, 28858478, 29790728]; GPS2 [PMID 19858209, 23313114]; GREB1 [PMID 20068169, 20846786, 23019147, 23313114, 23583297, 24299737 and 2 more]; GSK3B [PMID 23313114, 26990689]; GSN [PMID 23313114, 29389661]; H1-3 [PMID 23313114, 27156127]; H19 [PMID 17962382, 23313114]; HDAC1 [PMID 16489025, 23313114, 30684530]; HELZ2 [PMID 23313114, 29389661, 32088792]; HNF4A [PMID 20639315, 21768169, 23313114]; HOXA10 [PMID 15236964, 15890768, 23313114]; HOXB9 [PMID 23313114, 27182052]; HOXC6 [PMID 23313114, 25725483]; HR [PMID 23313114, 29389661]; HSD11B1 [PMID 23313114, 25526675]; HSD17B10 [PMID 20639315, 23313114, 25526675, 27156127]; HSD17B2 [PMID 21972996, 23313114]; HSDL2 [PMID 23313114, 25526675]; HSF2 [PMID 17395694, 23313114]; HSPA7 [PMID 23313114, 27156127]; HSPB1 [PMID 11174852, 19698761, 23313114]; HSPB8 [PMID 22071320, 23313114, 31614463]; HSPH1 [PMID 23313114, 31614463].
BMP2 changes the state of HTR1A [PMID 21990073, 23313114]; IDH3A [PMID 23313114, 27156127]; IGF1 [PMID 15809018, 17872375, 19920132, 20639315, 23313114]; IGF1R [PMID 16024245, 19815064, 23094148, 23313114]; IGF2 [PMID 16037384, 23313114]; IGFBP1 [PMID 20085912, 20639315, 23313114, 26604029]; IGFBP2 [PMID 15809018, 20639315, 23313114]; IGFBP3 [PMID 15809018, 20639315, 23313114]; IL11 [PMID 20074812, 20639315, 23313114]; IL12A [PMID 20130130, 20639315, 23313114]; IL12B [PMID 20130130, 20639315, 23313114]; IL1B [PMID 16934544, 23313114]; IL1RN [PMID 16934544, 23313114]; IL6 [PMID 12538720, 15528032, 15983630, 16134523, 17000234, 17266178 and 8 more]; ILK [PMID 23313114, 29389661, 32088792]; INF2 [PMID 23313114, 27156127]; INHBA [PMID 17636213, 20639315, 23313114]; IRS1 [PMID 19435893, 23313114]; ITGB3BP [PMID 23313114, 29389661]; JMJD1C [PMID 23313114, 29389661]; JPT2 [PMID 23313114, 27156127]; JUN [PMID 17088408, 17395694, 23313114]; JUND [PMID 23019147, 23313114]; KARS1 [PMID 23313114, 27156127]; KAT2B [PMID 23313114, 24771768].
BMP2 changes the state of KAT5 [PMID 23313114, 29389661, 32088792]; KHDRBS2 [PMID 23313114, 27156127]; KLK3 [PMID 15950459, 23313114]; KLRC1 [PMID 17962382, 23313114]; KLRC3 [PMID 17395694, 23313114]; KMT2B [PMID 23313114, 29389661]; KMT2C [PMID 23313114, 25088689, 25725483, 27182052]; KMT2D [PMID 23313114, 25088689, 32088792]; KRT19 [PMID 20160136, 23313114]; KRT28 [PMID 23313114, 27156127]; KRT33B [PMID 23313114, 27156127]; L1CAM-AS1 [PMID 23313114, 27156127]; LCN2 [PMID 19698761, 23313114]; LCOR [PMID 23313114, 23665804, 29389661, 32088792]; LEP [PMID 16048798, 20639315, 23313114]; LHB [PMID 909588, 3299987, 16614383, 17629525, 23313114]; LHX4 [PMID 23313114, 31614463]; LLGL2 [PMID 17962382, 23313114]; LMNB2 [PMID 23313114, 27156127]; LRRFIP1 [PMID 23313114, 27156127]; MAGOH [PMID 23313114, 27156127]; MAP4K3 [PMID 23019147, 23313114]; MBD2 [PMID 20631324, 23313114, 30684530]; MED1 [PMID 15650019, 23313114, 29389661, 32088792]; MED25 [PMID 23313114, 27273787].
BMP2 changes the state of MEN1 [PMID 23313114, 29389661]; MGMT [PMID 23313114, 29389661]; MIR34B [PMID 22113133, 23313114]; MMP1 [PMID 17157789, 23313114]; MMP2 [PMID 23313114, 36142876]; MMP3 [PMID 16009159, 20639315, 23313114]; MMP7 [PMID 16009159, 20639315, 23313114]; MMP9 [PMID 20951759, 23313114]; MT-ATP6 [PMID 21034808, 23313114]; MTA1 [PMID 23313114, 29389661]; MYC [PMID 17157789, 19698761, 23071688, 23313114]; MYH10 [PMID 16901965, 23313114]; N4BP3 [PMID 23313114, 27156127]; NCOA1 [PMID 10964929, 15236964, 15650019, 16489025, 16819505, 17135255 and 13 more]; NCOA2 [PMID 10964929, 15084758, 17395694, 17872375, 19838210, 20404318 and 7 more]; NCOA3 [PMID 17157789, 17395694, 17872375, 17910454, 18997820, 19620290 and 10 more]; NCOA6 [PMID 23313114, 23665804, 29389661, 32088792]; NCOR1 [PMID 17157789, 17872375, 19698761, 19858209, 20696891, 23313114 and 3 more]; NCOR2 [PMID 19698761, 23313114]; NDUFS3 [PMID 23313114, 27156127]; NELFB [PMID 23313114, 23665804, 29389661, 32088792]; NEMF [PMID 23313114, 27156127]; NFKB1 [PMID 10614622, 23313114]; NFKBIB [PMID 23313114, 29389661, 32088792]; NKD1 [PMID 17962382, 23313114].
BMP2 changes the state of NMNAT1 [PMID 23313114, 24771768]; NOTCH1 [PMID 19838210, 23313114]; NR0B1 [PMID 23313114, 29389661, 32088792]; NR0B2 [PMID 23313114, 29389661, 32088792]; NR1I2 [PMID 14613717, 15650019, 16054614, 20639315, 21291553, 22223399 and 1 more]; NR1I3 [PMID 20639315, 21768169, 23313114]; NR3C1 [PMID 16507850, 17509631, 18060946, 20639315, 23183181, 23313114]; NRBF2 [PMID 23313114, 29389661]; NRIP1 [PMID 22071320, 23313114, 23383871, 23665804, 29389661, 32088792]; NSD1 [PMID 23313114, 29389661, 32088792]; NTPCR [PMID 23313114, 27156127]; ORM1 [PMID 8946472, 16901474, 20639315, 23313114]; ORM2 [PMID 8946472, 20639315, 23313114]; P2RX4 [PMID 23313114, 27156127]; PABPN1 [PMID 23313114, 27156127]; PAK6 [PMID 23313114, 29389661, 32088792]; PAPSS1 [PMID 23313114, 27156127]; PARP1 [PMID 21732360, 21990073, 23313114]; PCK1 [PMID 20639315, 21768169, 23313114]; PDGFA [PMID 15866426, 23313114]; PDGFB [PMID 15866426, 23313114]; PDK3 [PMID 23313114, 27156127]; PELP1 [PMID 23313114, 23665804, 29389661, 32088792]; PGAM4 [PMID 23313114, 27156127]; PGR [PMID 1544902, 4375319, 7414049, 8812239, 14579009, 14667981 and 12 more].
BMP2 changes the state of PHB2 [PMID 18997820, 23313114]; PIAS1 [PMID 15666801, 23313114]; PLAT [PMID 3119194, 23313114]; PLEKHG3 [PMID 23313114, 27156127]; PNRC1 [PMID 23313114, 29389661, 32088792]; PNRC2 [PMID 23313114, 23665804]; POLR2A [PMID 23313114, 25725483, 27182052]; POU5F1 [PMID 22132214, 23313114, 27551335]; PPARA [PMID 23313114, 29134746]; PPARGC1A [PMID 23313114, 29389661, 32088792]; PPARGC1B [PMID 23313114, 29389661]; PPRC1 [PMID 23313114, 23665804, 29389661, 32088792]; PRAME [PMID 23313114, 23665804, 29389661, 32088792]; PRKCE [PMID 23313114, 31614463]; PRL [PMID 3141044, 9112368, 10652244, 12030773, 15811834, 15950373 and 15 more]; PROX1 [PMID 23313114, 29389661, 32088792]; PSME3 [PMID 23313114, 27156127]; PTGS2 [PMID 17872375, 23313114]; PTHLH [PMID 9790998, 23313114]; PTK2 [PMID 9860891, 11335189, 11583108, 11875334, 12387416, 12402979 and 54 more]; PUF60 [PMID 23313114, 27156127]; RABEP1 [PMID 23313114, 27156127]; RB1 [PMID 23313114, 28880708]; RBBP7 [PMID 23313114, 27156127]; RBL2 [PMID 23313114, 29389661].
BMP2 changes the state of RCOR1 [PMID 23313114, 24771768]; RELA [PMID 10614622, 23313114, 24771768]; RFFL [PMID 23313114, 27156127]; RORA [PMID 21359227, 23313114]; SCAND1 [PMID 23313114, 32088792]; SEMG1 [PMID 23313114, 27156127]; SERPINB9 [PMID 14617632, 23313114]; SF1 [PMID 23313114, 27156127]; SHBG [PMID 15081833, 15556074, 20639315, 23313114, 25349334]; SHC1 [PMID 16024245, 23094148, 23313114]; SIN3A [PMID 19620290, 23313114]; SIRT1 [PMID 23313114, 24771768]; SIRT2 [PMID 23313114, 24771768]; SLC25A1 [PMID 23313114, 27156127]; SLC30A9 [PMID 23313114, 23665804, 29389661]; SMC4 [PMID 23313114, 27156127]; SMPDL3B [PMID 23313114, 27156127]; SMYD1 [PMID 23313114, 27156127]; SNRPF [PMID 23313114, 27156127]; SOCS3 [PMID 16055089, 23313114]; SORBS1 [PMID 23313114, 27156127]; SP1 [PMID 16675542, 17088408, 23313114, 23733894]; SPAG1 [PMID 23313114, 27156127]; SPATA13 [PMID 17962382, 23313114]; SPTB [PMID 23313114, 27156127].
BMP2 changes the state of SRA1 [PMID 23313114, 34499926]; SRC [PMID 23313114, 31468104]; SRPRB [PMID 23313114, 27156127]; STUB1 [PMID 16037132, 23313114]; SULT1E1 [PMID 23313114, 23959441]; TFF1 [PMID 8168101, 14617632, 16972788, 17157789, 17872378, 19698761 and 10 more]; TFF2 [PMID 20696891, 23313114]; TGFB1 [PMID 16403803, 20639315, 23313114]; TGFB1I1 [PMID 23313114, 29389661]; THEM6 [PMID 23313114, 27156127]; THRAP3 [PMID 23313114, 27156127]; TMEM121B [PMID 17962382, 20404318, 23313114]; TMEM205 [PMID 23313114, 27156127]; TNF [PMID 15866426, 23313114, 32328699]; TOMM70 [PMID 23313114, 27156127]; TP53 [PMID 22113133, 23313114]; TRAF6 [PMID 23313114, 29625166]; TRERF1 [PMID 23313114, 29389661]; TRIM2 [PMID 23313114, 27156127]; TRIM24 [PMID 23313114, 32088792]; TRIP4 [PMID 23313114, 32088792]; TRRAP [PMID 23313114, 23665804, 32088792]; TSC22D3 [PMID 23183181, 23313114]; TSFM [PMID 23313114, 27156127]; TSKU [PMID 22071320, 23313114].
BMP2 changes the state of TTF1 [PMID 19698761, 23313114]; TUBB2A [PMID 23313114, 27156127]; TXNRD1 [PMID 23313114, 23665804, 29389661, 32088792]; UBE2I [PMID 15666801, 23313114]; UBE3A [PMID 23313114, 23665804, 29389661]; VDR [PMID 17088408, 23313114]; VEGFA [PMID 16888808, 17289903, 18252963, 19828145, 20639315, 23313114 and 1 more]; VIM [PMID 23313114, 27156127]; WIPI1 [PMID 23313114, 29389661, 32088792]; WWC1 [PMID 23313114, 31614463]; XBP1 [PMID 20068169, 23313114, 25721606]; ZNHIT3 [PMID 23313114, 29389661, 32088792].
BMP2 controls expression of ACAN; ALPL [PMID 26424790]; BGLAP [PMID 26054564]; BMP4; CDH1; COL2A1; CYP1A1 [PMID 31887333]; CYP1B1 [PMID 31887333]; GREM1; IBSP; ID1; RUNX2; SOST; SOX9; SP7; SPP1; TH [PMID 20007850]; VIM.
BMP2 controls production of 17beta-estradiol [PMID 23313114]; progesterone [PMID 20639315, 23313114].
BMP2 has its expression controlled by FOXA1 [PMID 17513867]; IL1B [PMID 22155307]; MAP1LC3B [PMID 23111315]; NOG [PMID 27188386]; PARG [PMID 22940495]; PPARA [PMID 19710929]; TNF.
BMP2 has its state changed by SLCO1B1 [PMID 16470222, 22394605, 23121773, 25106415]; SLCO1B3 [PMID 16470222, 23121773, 25106415]; SLCO2B1 [PMID 16470222, 23121773, 25106415].
BMP2 is affected by (-)-demecolcine [PMID 23649840]; 1-nitropyrene [PMID 21540303]; 17beta-estradiol [PMID 20660070]; 2,3,7,8-tetrachlorodibenzodioxine [PMID 14761676, 31887333, 36370075]; 3,3',5-triiodo-L-thyronine [PMID 14761676]; 4,4'-sulfonyldiphenol [PMID 27685785, 30951980]; 4-hydroxyphenyl retinamide [PMID 15958647]; 5-aza-2'-deoxycytidine [PMID 16314833]; Arsenic [PMID 24675094]; Calcimycin [PMID 21331654]; Copper [PMID 30911355, 31162603]; Fulvic acid [PMID 21331654]; Glucose [PMID 19924377, 32643284]; L-ascorbic acid 2-phosphate [PMID 22940495, 23111315]; Lactic Acid [PMID 30851411]; N(alpha)-methyl-L-tryptophan [PMID 31054353]; N-acetyl-1,4-benzoquinone imine [PMID 28286204]; N-methyl-4-phenylpyridinium [PMID 24810058]; PP2 [PMID 17513867]; Resveratrol [PMID 16973825, 17513867]; S-(1,2-dichlorovinyl)-L-cysteine [PMID 35811015]; SB 203580 [PMID 20660070]; Vincristine [PMID 23649840]; adenosine [PMID 34070360]; aflatoxin B1 [PMID 27153756].
BMP2 is affected by all-trans-retinoic acid [PMID 15268896, 16604517, 17196394, 21934132, 33167477]; aluminium oxide [PMID 19464052]; amphotericin B [PMID 28534445]; atorvastatin [PMID 16470222, 17252541]; aucubin [PMID 29408431]; benzo[a]pyrene [PMID 27901495]; benzo[a]pyrene diol epoxide I [PMID 20382639]; benzoates [PMID 29472718]; bisphenol A [PMID 30075455, 32145629, 35628159]; bleomycin A5 [PMID 21040473]; butanal [PMID 26079696]; cadmium atom [PMID 20570719, 21120746, 36453845]; cadmium dichloride [PMID 12634122]; calciol [PMID 22940495]; calcitriol [PMID 15268896, 16002434]; cannabidiol [PMID 31250491]; cannabinoid [PMID 31250491]; cerivastatin [PMID 16470222]; chelator [PMID 30911355, 31162603]; cisplatin [PMID 20705681, 30871063]; cobalt dichloride [PMID 19376846, 26054564]; cordycepin [PMID 34070360]; coumestrol [PMID 31843813]; crocidolite asbestos [PMID 25757056, 28056339]; cyclosporin A [PMID 27989131].
BMP2 is affected by deoxynivalenol [PMID 31863870]; dexamethasone [PMID 15268896, 17502159, 22940495, 23111315]; dichromium trioxide [PMID 12634122]; divanadium pentaoxide [PMID 17459161]; dorsomorphin [PMID 27188386]; doxorubicin [PMID 29803840]; entinostat [PMID 26272509, 27188386]; ethyl methanesulfonate [PMID 23649840]; formaldehyde [PMID 23649840]; fulvestrant [PMID 17513867]; genistein [PMID 22228119]; glycerol 2-phosphate [PMID 22940495, 23111315]; icariin [PMID 15724410, 16543677, 17355822, 19747809, 20019778]; ketoconazole [PMID 31843813]; lead diacetate [PMID 12634122]; lipopolysaccharide; loliolide [PMID 31601058]; menaquinone-4 [PMID 31843813]; metformin [PMID 37409753]; methotrexate [PMID 20008919, 21678067]; methyl methanesulfonate [PMID 23649840]; methylisothiazolinone [PMID 31629900]; methylmercury chloride [PMID 23179753, 26272509, 28001369]; mevalonic acid [PMID 10814523, 18628692]; mevastatin [PMID 10814523].
BMP2 is affected by octreotide [PMID 23137853]; paclitaxel [PMID 20705681]; panobinostat [PMID 26272509, 27188386]; paracetamol [PMID 26690555]; pasireotide [PMID 23137853]; perfluorooctane-1-sulfonic acid [PMID 30738844]; phenylmercury acetate [PMID 26272509]; phorbol 13-acetate 12-myristate [PMID 10910055, 21331654]; phosphate [PMID 31843813]; pirinixic acid [PMID 19710929]; progesterone [PMID 17556502, 20660070]; quercetin [PMID 16996034, 26053266, 26136938]; silicon dioxide [PMID 21540303]; simvastatin [PMID 10814523, 11162604, 12914771, 16470222, 17252541, 17721043 and 6 more]; sirolimus [PMID 23111315]; sodium arsenite [PMID 10910055, 12634122, 19615344]; sulforaphane [PMID 31838189]; sunitinib [PMID 31533062]; tamoxifen [PMID 17513867]; temozolomide [PMID 31758290]; titanium dioxide [PMID 23825117]; trichostatin A [PMID 23562654, 26272509, 27188386]; triclosan [PMID 20507366, 30510588]; valproic acid [PMID 23179753, 23562654, 25979313, 26272509, 27188386, 27237783 and 1 more]; vorinostat [PMID 26272509, 27188386].
BMP2 is affected by zoledronic acid [PMID 14751568, 24714768].
BMP2 is in a complex with ESR1.